Protein glycosylation in Pongo abelii (Sumatran orangutan) (Pongo pygmaeus abelii)

Class: Protein modification

Member: Chitobiosyldiphosphodolichol beta-mannosyltransferase, gene ALG1, UniProt Q5R7A2, EC 2.4.1.142
  an N,N'-diacetylchitobiosyl-diphospho-di-trans,poly-cis-dolichol + GDP-alpha-D-mannose => a beta-D-Man-(1->4)-beta-D-GlcNAc-(1->4)-alpha-D-GlcNAc-diphospho-di-trans,poly-cis-dolichol + GDP + H(+) [RHEA:13865]
  Location: Endoplasmic reticulum membrane; Single-pass membrane protein
  Function: Mannosyltransferase that operates in the biosynthetic pathway of dolichol-linked oligosaccharides, the glycan precursors employed in protein asparagine (N)-glycosylation. The assembly of dolichol-linked oligosaccharides begins on the cytosolic side of the endoplasmic reticulum membrane and finishes in its lumen. The sequential addition of sugars to dolichol pyrophosphate produces dolichol-linked oligosaccharides containing fourteen sugars, including two GlcNAcs, nine mannoses and three glucoses. Once assembled, the oligosaccharide is transferred from the lipid to nascent proteins by oligosaccharyltransferases. Catalyzes, on the cytoplasmic face of the endoplasmic reticulum, the addition of the first mannose residues to the dolichol-linked oligosaccharide chain, to produce Man1GlcNAc(2)-PP-dolichol core oligosaccharide. Man1GlcNAc(2)-PP-dolichol is a substrate for ALG2, the following enzyme in the biosynthetic pathway.
  Evidence for the pathway: by similarity
Member: GDP-Man:Man(3)GlcNAc(2)-PP-Dol alpha-1,2-mannosyltransferase, gene ALG11, UniProt Q5R7Z6, EC 2.4.1.131
  an alpha-D-Man-(1->3)-[alpha-D-Man-(1->6)]-beta-D-Man-(1->4)-beta-D-GlcNAc-(1->4)-alpha-D-GlcNAc-diphospho-di-trans,poly-cis-dolichol + 2 GDP-alpha-D-mannose => an alpha-D-Man-(1->2)-alpha-D-Man-(1->2)-alpha-D-Man-(1->3)-[alpha-D-Man-(1->6)]-beta-D-Man-(1->4)-beta-D-GlcNAc-(1->4)-alpha-D-GlcNAc-diphospho-di-trans,poly-cis-dolichol + 2 GDP + 2 H(+) [RHEA:29523]
  Location: Endoplasmic reticulum membrane; Single-pass membrane protein
  Evidence for the pathway: by similarity
Member: Dolichyl pyrophosphate Man9GlcNAc2 alpha-1,3-glucosyltransferase, gene ALG6, UniProt Q5NVS8, EC 2.4.1.267
  an alpha-D-Man-(1->2)-alpha-D-Man-(1->2)-alpha-D-Man-(1->3)-[alpha-D-Man-(1->2)-alpha-D-Man-(1->3)-[alpha-D-Man-(1->2)-alpha-D-Man-(1->6)]-alpha-D-Man-(1->6)]-beta-D-Man-(1->4)-beta-D-GlcNAc-(1->4)-alpha-D-GlcNAc-diphospho-di-trans,poly-cis-dolichol + a di-trans,poly-cis-dolichyl beta-D-glucosyl phosphate => an alpha-D-Glc-(1->3)-alpha-D-Man-(1->2)-alpha-D-Man-(1->2)-alpha-D-Man-(1->3)-[alpha-D-Man-(1->2)-alpha-D-Man-(1->3)-[alpha-D-Man-(1->2)-alpha-D-Man-(1->6)]-alpha-D-Man-(1->6)]-beta-D-Man-(1->4)-beta-D-GlcNAc-(1->4)-alpha-D-GlcNAc-diphospho-di-trans,poly-cis-dolichol + a di-trans,poly-cis-dolichyl phosphate + H(+) [RHEA:30635]
  Location: Endoplasmic reticulum membrane; Multi-pass membrane protein
  Function: Dolichyl pyrophosphate Man9GlcNAc2 alpha-1,3-glucosyltransferase that operates in the biosynthetic pathway of dolichol-linked oligosaccharides, the glycan precursors employed in protein asparagine (N)-glycosylation. The assembly of dolichol-linked oligosaccharides begins on the cytosolic side of the endoplasmic reticulum membrane and finishes in its lumen. The sequential addition of sugars to dolichol pyrophosphate produces dolichol-linked oligosaccharides containing fourteen sugars, including two GlcNAcs, nine mannoses and three glucoses. Once assembled, the oligosaccharide is transferred from the lipid to nascent proteins by oligosaccharyltransferases. In the lumen of the endoplasmic reticulum, adds the first glucose residue from dolichyl phosphate glucose (Dol-P-Glc) onto the lipid-linked oligosaccharide intermediate Man(9)GlcNAc(2)-PP-Dol to produce Glc(1)Man(9)GlcNAc(2)-PP-Dol. Glc(1)Man(9)GlcNAc(2)-PP-Dol is a substrate for ALG8, the following enzyme in the biosynthetic pathway.
  Evidence for the pathway: by similarity
Member: UDP-GalNAc:beta-1,3-N-acetylgalactosaminyltransferase 1, gene B3GALNT1, UniProt Q5RAL7, EC 2.4.1.79
  a globoside Gb3Cer (d18:1(4E)) + UDP-N-acetyl-alpha-D-galactosamine => a globoside Gb4Cer (d18:1(4E)) + UDP + H(+) [RHEA:22252]
  Cofactors: Mg(2+)
  Location: Golgi apparatus membrane; Single-pass type II membrane protein
Member: Beta-1,3-galactosyltransferase 2, gene B3GALT2, UniProt Q5R5Y3, EC 2.4.1.86
  an N-acetyl-beta-D-glucosaminyl derivative + UDP-alpha-D-galactose => a beta-D-galactosyl-(1->3)-N-acetyl-beta-D-glucosaminyl derivative + UDP + H(+) [RHEA:53432]
  a beta-D-GlcNAc-(1->3)-beta-D-Gal-(1->4)-beta-D-Glc-(1<->1)-Cer(d18:1(4E)) + UDP-alpha-D-galactose => a beta-D-Gal-(1->3)-beta-D-GlcNAc-(1->3)-beta-D-Gal-(1->4)-beta-D-Glc-(1<->1')-Cer(d18:1(4E)) + UDP + H(+) [RHEA:16045]
  a neolactoside IV(3)-beta-GlcNAc-nLc4Cer(d18:1(4E)) + UDP-alpha-D-galactose => a neolactoside IV(3)-beta-[Gal-beta-(1->3)-GlcNAc]-nLc4Cer(d18:1(4E)) + UDP + H(+) [RHEA:41936]
  Cofactors: Mn(2+)
  Location: Golgi apparatus membrane; Single-pass type II membrane protein
Member: Beta-1,4-galactosyltransferase 3, gene B4GALT3, UniProt Q5NVN3, EC 2.4.1.-, 2.4.1.38, 2.4.1.90, 2.4.1.275
  an N-acetyl-beta-D-glucosaminyl derivative + UDP-alpha-D-galactose => a beta-D-galactosyl-(1->4)-N-acetyl-beta-D-glucosaminyl derivative + UDP + H(+) [RHEA:22932]
  N-acetyl-D-glucosamine + UDP-alpha-D-galactose => beta-D-galactosyl-(1->4)-N-acetyl-D-glucosamine + UDP + H(+) [RHEA:17745]
  a beta-D-GlcNAc-(1->3)-beta-D-Gal-(1->4)-beta-D-Glc-(1<->1)-Cer(d18:1(4E)) + UDP-alpha-D-galactose => a neolactoside nLc4Cer(d18:1(4E)) + UDP + H(+) [RHEA:31499]
  a beta-D-glucosylceramide + UDP-alpha-D-galactose => a beta-D-galactosyl-(1->4)-beta-D-glucosyl-(1<->1)-ceramide + UDP + H(+) [RHEA:62552]
  a neolactoside IV(3)-beta-GlcNAc-nLc4Cer + UDP-alpha-D-galactose => a neolactoside nLc6Cer + UDP + H(+) [RHEA:62548]
  Cofactors: Mn(2+)
  Location: Golgi apparatus, Golgi stack membrane; Single-pass type II membrane protein
  Function: Responsible for the synthesis of complex-type N-linked oligosaccharides in many glycoproteins as well as the carbohydrate moieties of glycolipids.
  Evidence for the pathway: by similarity
Member: Beta-1,4-glucuronyltransferase 1, gene B4GAT1, UniProt Q5R4S2, EC 2.4.1.-
  3-O-[beta-D-Xyl-(1->4)-Rib-ol-P-Rib-ol-P-3-beta-D-GalNAc-(1->3)-beta-D-GlcNAc-(1->4)-(O-6-P-alpha-D-Man)]-Thr-[protein] + UDP-alpha-D-glucuronate = 3-O-[beta-D-GlcA-(1->3)-beta-D-Xyl-(1->4)-Rib-ol-P-Rib-ol-P-3-beta-D-GalNAc-(1->3)-beta-D-GlcNAc-(1->4)-(O-6-P-alpha-D-Man)]-Thr-[protein] + UDP + H(+) [RHEA:46860]
  Cofactors: Mn(2+)
  Location: Golgi apparatus membrane; Single-pass type II membrane protein
  Function: Beta-1,4-glucuronyltransferase involved in O-mannosylation of alpha-dystroglycan (DAG1). Transfers a glucuronic acid (GlcA) residue onto a xylose (Xyl) acceptor to produce the glucuronyl-beta-1,4-xylose-beta disaccharide primer, which is further elongated by LARGE1, during synthesis of phosphorylated O-mannosyl glycan. Phosphorylated O-mannosyl glycan is a carbohydrate structure present in alpha-dystroglycan (DAG1), which is required for binding laminin G-like domain-containing extracellular proteins with high affinity. Required for axon guidance; via its function in O-mannosylation of alpha-dystroglycan (DAG1).
  Evidence for the pathway: by similarity
Member: Dolichyl-diphosphooligosaccharide--protein glycosyltransferase subunit DAD1, gene DAD1, UniProt Q5RBB4
  Location: Endoplasmic reticulum membrane; Multi-pass membrane protein
  Function: Subunit of the oligosaccharyl transferase (OST) complex that catalyzes the initial transfer of a defined glycan (Glc(3)Man(9)GlcNAc(2) in eukaryotes) from the lipid carrier dolichol-pyrophosphate to an asparagine residue within an Asn-Xaa-Ser/Thr consensus motif in nascent polypeptide chains, the first step in protein N-glycosylation. N-glycosylation occurs cotranslationally and the complex associates with the Sec61 complex at the channel-forming translocon complex that mediates protein translocation across the endoplasmic reticulum (ER). All subunits are required for a maximal enzyme activity.
  Evidence for the pathway: by similarity
Member: Dolichyl-diphosphooligosaccharide--protein glycosyltransferase 48 kDa subunit, gene DDOST, UniProt Q5R501
  Location: Endoplasmic reticulum membrane; Single-pass type I membrane protein
  Function: Subunit of the oligosaccharyl transferase (OST) complex that catalyzes the initial transfer of a defined glycan (Glc(3)Man(9)GlcNAc(2) in eukaryotes) from the lipid carrier dolichol-pyrophosphate to an asparagine residue within an Asn-Xaa-Ser/Thr consensus motif in nascent polypeptide chains, the first step in protein N-glycosylation (By similarity). N-glycosylation occurs cotranslationally and the complex associates with the Sec61 complex at the channel-forming translocon complex that mediates protein translocation across the endoplasmic reticulum (ER). All subunits are required for a maximal enzyme activity (By similarity). Required for the assembly of both SST3A- and SS3B-containing OST complexes (By similarity).
  Evidence for the pathway: by similarity
Member: Dolichol-phosphate mannosyltransferase subunit 3, gene DPM3, UniProt Q5R8B1
  Location: Endoplasmic reticulum membrane; Multi-pass membrane protein
  Function: Stabilizer subunit of the dolichol-phosphate mannose (DPM) synthase complex; tethers catalytic subunit DPM1 to the endoplasmic reticulum.
Member: Protein C-mannosyl-transferase DPY19L3, gene DPY19L3, UniProt Q5RCJ4, EC 2.4.1.-
  L-tryptophyl-[protein] + a di-trans,poly-cis-dolichyl beta-D-mannosyl phosphate => 2-C-(alpha-D-mannosyl)-L-tryptophyl-[protein] + a di-trans,poly-cis-dolichyl phosphate + H(+) [RHEA:77219]
  Location: Endoplasmic reticulum membrane; Multi-pass membrane protein
  Function: C-mannosyltransferase that mediates C-mannosylation of tryptophan residues on target proteins. The reaction occurs on the luminal side of the endoplasmic reticulum and involves the transfer of a mannose unit from a dolichylphosphate mannose (Dol-P-Man) donor to an acceptor protein containing a WxxW or WxxC consensus sequence. C-mannosylates RSPO1, a Wnt signaling regulator, preferentially at the first Trp residue in the sequence WxxW (By similarity). C-mannosylates the netrin receptor UNC5A, preferentially at the third tryptophan of WxxWxxWxxC sequence (By similarity).
  Evidence for the pathway: by similarity
Member: Exostosin-1, gene EXT1, UniProt Q5RBC3, EC 2.4.1.225
  3-O-{alpha-D-GlcNAc-[(1->4)-beta-D-GlcA-(1->4)-alpha-D-GlcNAc](n)-(1->4)-beta-D-GlcA-(1->3)-beta-D-Gal-(1->3)-beta-D-Gal-(1->4)-beta-D-Xyl}-L-seryl-[protein] + UDP-alpha-D-glucuronate => 3-O-{[(1->4)-beta-D-GlcA-(1->4)-alpha-D-GlcNAc](n+1)-(1->4)-beta-D-GlcA-(1->3)-beta-D-Gal-(1->3)-beta-D-Gal-(1->4)-beta-D-Xyl}-L-seryl-[protein] + UDP + H(+) [RHEA:20908]
  Location: Golgi apparatus membrane; Single-pass type II membrane protein. Golgi apparatus, cis-Golgi network membrane; Single-pass type II membrane protein. Endoplasmic reticulum membrane; Single-pass type II membrane protein
  Function: Glycosyltransferase forming with EXT2 the heterodimeric heparan sulfate polymerase which catalyzes the elongation of the heparan sulfate glycan backbone. Glycan backbone extension consists in the alternating transfer of (1->4)-beta-D-GlcA and (1->4)-alpha-D-GlcNAc residues from their respective UDP-sugar donors. Both EXT1 and EXT2 are required for the full activity of the polymerase since EXT1 bears the N-acetylglucosaminyl-proteoglycan 4-beta-glucuronosyltransferase activity within the complex while EXT2 carries the glucuronosyl-N-acetylglucosaminyl-proteoglycan 4-alpha-N-acetylglucosaminyltransferase activity. Heparan sulfate proteoglycans are ubiquitous components of the extracellular matrix and play an important role in tissue homeostasis and signaling.
  Evidence for the pathway: by similarity
Member: Alpha-(1,6)-fucosyltransferase, gene FUT8, UniProt Q5NVB3, EC 2.4.1.68
  N(4)-{beta-D-GlcNAc-(1->2)-alpha-D-Man-(1->3)-[beta-D-GlcNAc-(1->2)-alpha-D-Man-(1->6)]-beta-D-Man-(1->4)-beta-D-GlcNAc-(1->4)-beta-D-GlcNAc}-L-asparaginyl-[protein] + GDP-beta-L-fucose => an N(4)-{beta-D-GlcNAc-(1->2)-alpha-D-Man-(1->3)-[beta-D-GlcNAc-(1->2)-alpha-D-Man-(1->6)]-beta-D-Man-(1->4)-beta-D-GlcNAc-(1->4)-[alpha-L-Fuc-(1->6)]-beta-D-GlcNAc}-L-asparaginyl-[protein] + GDP + H(+) [RHEA:12985]
  an N(4)-{beta-D-GlcNAc-(1->2)-alpha-D-Man-(1->3)-[alpha-D-Man-(1->6)]-beta-D-Man-(1->4)-beta-D-GlcNAc-(1->4)-beta-D-GlcNAc}-L-asparaginyl-[protein] + GDP-beta-L-fucose => an N(4)-{beta-D-GlcNAc-(1->2)-alpha-D-Man-(1->3)-[alpha-D-Man-(1->6)]-beta-D-Man-(1->4)-beta-D-GlcNAc-(1->4)-[alpha-L-Fuc-(1->6)]-beta-D-GlcNAc}-L-asparaginyl-[protein] + GDP + H(+) [RHEA:84135]
  Location: Golgi apparatus, Golgi stack membrane; Single-pass type II membrane protein
  Evidence for the pathway: by similarity
Member: N-acetylgalactosaminyltransferase 7, gene GALNT7, UniProt Q5RFJ6, EC 2.4.1.41
  L-seryl-[protein] + UDP-N-acetyl-alpha-D-galactosamine = a 3-O-[N-acetyl-alpha-D-galactosaminyl]-L-seryl-[protein] + UDP + H(+) [RHEA:23956]
  L-threonyl-[protein] + UDP-N-acetyl-alpha-D-galactosamine = a 3-O-[N-acetyl-alpha-D-galactosaminyl]-L-threonyl-[protein] + UDP + H(+) [RHEA:52424]
  Cofactors: Mn(2+)
  Location: Golgi apparatus membrane; Single-pass type II membrane protein
  Evidence for the pathway: by similarity
Member: Dolichyl-diphosphooligosaccharide--protein glycosyltransferase subunit MAGT1, gene MAGT1, UniProt Q5RE31
  Location: Cell membrane; Multi-pass membrane protein. Endoplasmic reticulum. Endoplasmic reticulum membrane; Multi-pass membrane protein
  Function: Accessory component of the STT3B-containing form of the N-oligosaccharyl transferase (OST) complex which catalyzes the transfer of a high mannose oligosaccharide from a lipid-linked oligosaccharide donor to an asparagine residue within an Asn-Xaa-Ser/Thr consensus motif in nascent polypeptide chains. Involved in N-glycosylation of STT3B-dependent substrates. Specifically required for the glycosylation of a subset of acceptor sites that are near cysteine residues; in this function seems to act redundantly with TUSC3. In its oxidized form proposed to form transient mixed disulfides with a glycoprotein substrate to facilitate access of STT3B to the unmodified acceptor site. Also has oxidoreductase-independent functions in the STT3B-containing OST complex possibly involving substrate recognition. Could indirectly play a role in Mg(2+) transport in epithelial cells.
  Evidence for the pathway: by similarity
Member: Alpha-1,3-mannosyl-glycoprotein 4-beta-N-acetylglucosaminyltransferase A, gene MGAT4A, UniProt Q5REP8, EC 2.4.1.145
  N(4)-{beta-D-GlcNAc-(1->2)-alpha-D-Man-(1->3)-[beta-D-GlcNAc-(1->2)-alpha-D-Man-(1->6)]-beta-D-Man-(1->4)-beta-D-GlcNAc-(1->4)-beta-D-GlcNAc}-L-asparaginyl-[protein] + UDP-N-acetyl-alpha-D-glucosamine => N(4)-{beta-D-GlcNAc-(1->2)-[beta-D-GlcNAc-(1->4)]-alpha-D-Man-(1->3)-[beta-D-GlcNAc-(1->2)-alpha-D-Man-(1->6)]-beta-D-Man-(1->4)-beta-D-GlcNAc-(1->4)-beta-D-GlcNAc}-L-asparaginyl-[protein] + UDP + H(+) [RHEA:16057]
  an N(4)-{beta-D-GlcNAc-(1->2)-alpha-D-Man-(1->3)-[alpha-D-Man-(1->6)]-beta-D-Man-(1->4)-beta-D-GlcNAc-(1->4)-beta-D-GlcNAc}-L-asparaginyl-[protein] + UDP-N-acetyl-alpha-D-glucosamine => an N(4)-{beta-D-GlcNAc-(1->2)-[beta-D-GlcNAc-(1->4)]-alpha-D-Man-(1->3)-[alpha-D-Man-(1->6)]-beta-D-Man-(1->4)-beta-D-GlcNAc-(1->4)-beta-D-GlcNAc}-L-asparaginyl-[protein] + UDP + H(+) [RHEA:69615]
  an N(4)-{beta-D-GlcNAc-(1->2)-alpha-D-Man-(1->3)-[beta-D-GlcNAc-(1->2)-[beta-D-GlcNAc-(1->6)]-alpha-D-Man-(1->6)]-beta-D-Man-(1->4)-beta-D-GlcNAc-(1->4)-beta-D-GlcNAc}-L-asparaginyl-[protein] + UDP-N-acetyl-alpha-D-glucosamine => an N(4)-{beta-D-GlcNAc-(1->2)-[beta-D-GlcNAc-(1->4)]-alpha-D-Man-(1->3)-[beta-D-GlcNAc-(1->2)-[beta-D-GlcNAc-(1->6)]-alpha-D-Man-(1->6)]-beta-D-Man-(1->4)-beta-D-GlcNAc-(1->4)-beta-D-GlcNAc}-L-asparaginyl-[protein] + UDP + H(+) [RHEA:69619]
  an N(4)-{beta-D-GlcNAc-(1->2)-alpha-D-Man-(1->3)-[beta-D-GlcNAc-(1->2)-alpha-D-Man-(1->6)]-beta-D-Man-(1->4)-beta-D-GlcNAc-(1->4)-[alpha-L-Fuc-(1->6)]-beta-D-GlcNAc}-L-asparaginyl-[protein] + UDP-N-acetyl-alpha-D-glucosamine => N(4)-{beta-D-GlcNAc-(1->2)-[beta-D-GlcNAc-(1->4)]-alpha-D-Man-(1->3)-[beta-D-GlcNAc-(1->2)-alpha-D-Man-(1->6)]-beta-D-Man-(1->4)-beta-D-GlcNAc-(1->4)-[alpha-L-Fuc-(1->6)]-beta-D-GlcNAc}-asparaginyl-[protein] + UDP + H(+) [RHEA:69623]
  an N(4)-{beta-D-GlcNAc-(1->2)-alpha-D-Man-(1->3)-[beta-D-Gal-(1->4)-beta-D-GlcNAc-(1->2)-alpha-D-Man-(1->6)]-beta-D-Man-(1->4)-beta-D-GlcNAc-(1->4)-beta-D-GlcNAc}-L-asparaginyl-[protein] + UDP-N-acetyl-alpha-D-glucosamine => an N(4)-{beta-D-GlcNAc-(1->2)-[beta-D-GlcNAc-(1->4)]-alpha-D-Man-(1->3)-[beta-D-Gal-(1->4)-beta-D-GlcNAc-(1->2)-alpha-D-Man-(1->6)]-beta-D-Man-(1->4)-beta-D-GlcNAc-(1->4)-beta-D-GlcNAc}-L-asparaginyl-[protein] + UDP + H(+) [RHEA:69627]
  N(4)-{beta-D-GlcNAc-(1->2)-alpha-D-Man-(1->3)-[alpha-D-Man-(1->3)-{alpha-D-Man-(1->6)}-alpha-D-Man-(1->6)]-beta-D-Man-(1->4)-beta-D-GlcNAc-(1->4)-beta-D-GlcNAc}-asparaginyl-[protein] + UDP-N-acetyl-alpha-D-glucosamine => N(4)-{beta-D-GlcNAc-(1->2)-[beta-D-GlcNAc-(1->4)]-alpha-D-Man-(1->3)-[alpha-D-Man-(1->3)-{alpha-D-Man-(1->6)}-alpha-D-Man-(1->6)]-beta-D-Man-(1->4)-beta-D-GlcNAc-(1->4)-beta-D-GlcNAc}-asparaginyl-[protein] + UDP + H(+) [RHEA:69631]
  N(4)-{beta-D-GlcNAc-(1->2)-alpha-D-Man-(1->3)-beta-D-Man-(1->4)-beta-D-GlcNAc-(1->4)-beta-D-GlcNAc}-asparaginyl-[protein] + UDP-N-acetyl-alpha-D-glucosamine => N(4)-{beta-D-GlcNAc-(1->2)-[beta-D-GlcNAc-(1->4)]-alpha-D-Man-(1->3)-beta-D-Man-(1->4)-beta-D-GlcNAc-(1->4)-beta-D-GlcNAc}-asparaginyl-[protein] + UDP + H(+) [RHEA:69635]
  Cofactors: a divalent metal cation
  Regulation: Inhibited by UDP.
  Location: Golgi apparatus membrane; Single-pass type II membrane protein. [Alpha-1,3-mannosyl-glycoprotein 4-beta-N-acetylglucosaminyltransferase A soluble form]: Secreted
  Function: Glycosyltransferase that catalyze the transfer of GlcNAc from UDP-GlcNAc to the GlcNAcbeta1-2Manalpha1-3 arm of the core structure of N-linked glycans through a beta1-4 linkage and participates in the production of tri- and tetra-antennary N-linked sugar chains (By similarity). Involved in glucose transport by mediating SLC2A2/GLUT2 glycosylation, thereby controlling cell-surface expression of SLC2A2 in pancreatic beta cells (By similarity).
  Evidence for the pathway: by similarity
Member: Protein O-linked-mannose beta-1,2-N-acetylglucosaminyltransferase 1, gene POMGNT1, UniProt Q5RCB9, EC 2.4.1.-
  3-O-(alpha-D-mannosyl)-L-threonyl-[protein] + UDP-N-acetyl-alpha-D-glucosamine = 3-O-(N-acetyl-beta-D-glucosaminyl-(1->2)-alpha-D-mannosyl)-L-threonyl-[protein] + UDP + H(+) [RHEA:54128]
  Cofactors: Mn(2+)
  Location: Golgi apparatus membrane; Single-pass type II membrane protein
  Function: Participates in O-mannosyl glycosylation by catalyzing the addition of N-acetylglucosamine to O-linked mannose on glycoproteins. Catalyzes the synthesis of the GlcNAc(beta1-2)Man(alpha1-)O-Ser/Thr moiety on alpha-dystroglycan and other O-mannosylated proteins, providing the necessary basis for the addition of further carbohydrate moieties. Is specific for alpha linked terminal mannose.
  Evidence for the pathway: by similarity
Member: Dolichyl-diphosphooligosaccharide--protein glycosyltransferase subunit 1, gene RPN1, UniProt Q5RFB6
  Location: Endoplasmic reticulum membrane; Single-pass type I membrane protein
  Function: Subunit of the oligosaccharyl transferase (OST) complex that catalyzes the initial transfer of a defined glycan (Glc(3)Man(9)GlcNAc(2) in eukaryotes) from the lipid carrier dolichol-pyrophosphate to an asparagine residue within an Asn-Xaa-Ser/Thr consensus motif in nascent polypeptide chains, the first step in protein N-glycosylation. N-glycosylation occurs cotranslationally and the complex associates with the Sec61 complex at the channel-forming translocon complex that mediates protein translocation across the endoplasmic reticulum (ER). All subunits are required for a maximal enzyme activity.
  Evidence for the pathway: by similarity
Member: Dolichyl-diphosphooligosaccharide--protein glycosyltransferase subunit 2, gene RPN2, UniProt Q5RBM1
  Location: Endoplasmic reticulum. Endoplasmic reticulum membrane; Multi-pass membrane protein
  Function: Subunit of the oligosaccharyl transferase (OST) complex that catalyzes the initial transfer of a defined glycan (Glc(3)Man(9)GlcNAc(2) in eukaryotes) from the lipid carrier dolichol-pyrophosphate to an asparagine residue within an Asn-Xaa-Ser/Thr consensus motif in nascent polypeptide chains, the first step in protein N-glycosylation. N-glycosylation occurs cotranslationally and the complex associates with the Sec61 complex at the channel-forming translocon complex that mediates protein translocation across the endoplasmic reticulum (ER). All subunits are required for a maximal enzyme activity.
  Evidence for the pathway: by similarity
Member: Dolichyl-diphosphooligosaccharide--protein glycosyltransferase subunit STT3A, gene STT3A, UniProt Q5RCE2, EC 2.4.99.18
  a di-trans,poly-cis-dolichyl diphosphooligosaccharide + L-asparaginyl-[protein] = N(4)-(oligosaccharide-(1->4)-N-acetyl-beta-D-glucosaminyl-(1->4)-N-acetyl-beta-D-glucosaminyl)-L-asparaginyl-[protein] + a di-trans,poly-cis-dolichyl diphosphate + H(+) [RHEA:22980]
  Cofactors: Mg(2+), Mn(2+)
  Location: Endoplasmic reticulum membrane; Multi-pass membrane protein
  Evidence for the pathway: by similarity
